L-isoleucine biosynthesis in Crocosphaera subtropica (strain ATCC 51142 / BH68) (Cyanothece sp. (strain ATCC 51142))

Class: Amino-acid biosynthesis

Sub-pathway: L-isoleucine from 2-oxobutanoate
Step 2 of 4: Ketol-acid reductoisomerase (NADP(+)), gene ilvC (cce_2120), UniProt B1WNP1, EC 1.1.1.86
  (2R)-2,3-dihydroxy-3-methylbutanoate + NADP(+) = (2S)-2-acetolactate + NADPH + H(+) [RHEA:22068]
  (2R,3R)-2,3-dihydroxy-3-methylpentanoate + NADP(+) = (S)-2-ethyl-2-hydroxy-3-oxobutanoate + NADPH + H(+) [RHEA:13493]
  Cofactors: Mg(2+)
  Function: Involved in the biosynthesis of branched-chain amino acids (BCAA). Catalyzes an alkyl-migration followed by a ketol-acid reduction of (S)-2-acetolactate (S2AL) to yield (R)-2,3-dihydroxy-isovalerate. In the isomerase reaction, S2AL is rearranged via a Mg-dependent methyl migration to produce 3-hydroxy-3-methyl-2-ketobutyrate (HMKB). In the reductase reaction, this 2-ketoacid undergoes a metal-dependent reduction by NADPH to yield (R)-2,3-dihydroxy-isovalerate.
  Evidence for the pathway: by sequence model
Step 3 of 4: Dihydroxy-acid dehydratase, gene ilvD (cce_4400), UniProt B1WTN3, EC 4.2.1.9
  (2R)-2,3-dihydroxy-3-methylbutanoate => 3-methyl-2-oxobutanoate + H2O [RHEA:24809]
  (2R,3R)-2,3-dihydroxy-3-methylpentanoate => (S)-3-methyl-2-oxopentanoate + H2O [RHEA:27694]
  Cofactors: [2Fe-2S] cluster, Mg(2+)
  Function: Functions in the biosynthesis of branched-chain amino acids. Catalyzes the dehydration of (2R,3R)-2,3-dihydroxy-3-methylpentanoate (2,3-dihydroxy-3-methylvalerate) into 2-oxo-3-methylpentanoate (2-oxo-3-methylvalerate) and of (2R)-2,3-dihydroxy-3-methylbutanoate (2,3-dihydroxyisovalerate) into 2-oxo-3-methylbutanoate (2-oxoisovalerate), the penultimate precursor to L-isoleucine and L-valine, respectively.
  Evidence for the pathway: by sequence model
